One subsystem of Published model iCB925, a genome-scale metabolic model of an organism that the file does not name: 15 reactions and 17 genes.
The model file names no subsystems; reactions are grouped by the subsystem or pathway that their identifiers have in BiGG, VMH, KEGG or MetaCyc, so a group may be only a fragment of its pathway.

reaction | equation | compartment | EC | gene rule | PMID
Acetolactate synthase | h + 2 pyr => alac-S + co2 | cytoplasm | 2.2.1.6 | Cbei_0217 or Cbei_2647 or Cbei_2646 or Cbei_0212 | -
Ketol-acid reductoisomerase (2,3-dihydroxy-3-methylbutanoate) | alac-S + h + nadph => 23dhmb + nadp | cytoplasm | 1.1.1.383, 1.1.1.86 | Cbei_0218 | -
Dihydroxy-acid dehydratase (2,3-dihydroxy-3-methylbutanoate) | 23dhmb => 3mob + h2o | cytoplasm | 4.2.1.9 | Cbei_4127 or Cbei_4095 or Cbei_1510 | -
2-isopropylmalate synthase | 3mob + accoa + h2o => 3c3hmp + coa + h | cytoplasm | 2.3.3.13 | Cbei_0213 or Cbei_2175 or Cbei_2011 | -
2-isopropylmalate hydratase | 2ippm + h2o <=> 3c3hmp | cytoplasm | 4.2.1.33 | Cbei_0214 or Cbei_0215 | -
Valine transaminase | akg + val-L <=> 3mob + glu-L | cytoplasm | 2.6.1.42, 2.6.1.6 | Cbei_1043 or Cbei_4313 | -
Isoleucine transaminase | akg + ile-L <=> 3mop + glu-L | cytoplasm | 2.6.1.42 | Cbei_1043 or Cbei_4313 | -
Leucine transaminase | akg + leu-L <=> 4mop + glu-L | cytoplasm | 2.6.1.42, 2.6.1.6, 2.6.1.67 | Cbei_1043 or Cbei_4313 | -
3-isopropylmalate dehydrogenase | 3c2hmp + nad <=> 3c4mop + h + nadh | cytoplasm | 1.1.1.85 | Cbei_0216 | -
2-Oxo-4-methyl-3-carboxypentanoate decarboxylation | 3c4mop + h => 4mop + co2 | cytoplasm | 1.1.1.85 | - | -
3-isopropylmalate dehydratase | 3c2hmp <=> 2ippm + h2o | cytoplasm | 4.2.1.33 | Cbei_0214 or Cbei_0215 | -
L-threonine deaminase | thr-L <=> 2obut + nh4 | cytoplasm | 4.3.1.19 | Cbei_1562 | -
2-aceto-2-hydroxybutanoate synthase | 2obut + h + pyr => 2ahbut + co2 | cytoplasm | 2.2.1.6 | Cbei_0217 | -
Ketol-acid reductoisomerase (2-Acetolactate) | 2ahbut + h + nadph => 23dhmp + nadp | cytoplasm | 1.1.1.86 | Cbei_0218 | -
Dihydroxy-acid dehydratase (2,3-dihydroxy-3-methylpentanoate) | 23dhmp => 3mop + h2o | cytoplasm | 4.2.1.9 | Cbei_4127 or Cbei_4095 or Cbei_1510 | -

Subsystem: Valine, leucine, and isoleucine metabolism